# DNAJC6 (DnaJ heat shock protein family (Hsp40) member C6)

Organism: Homo sapiens
Source: PhosphoSitePlus regulatory sites

Modified sites with a known effect (1):
- S570 phosphorylation: SATSTSAsPTLRVGE | function: molecular association, regulation | protein binding: CLTC (disrupted) | PMID 29735704

Protein type: Chaperone; EC 3.1.3.48; Motility/polarity/chemotaxis; PHOSPHATASE; Protein phosphatase, tyrosine (non-receptor)
UniProt: O75061
